ELOVL4
Type: protein
Organism: Homo sapiens
Identifier: Q9GZR5
Protein name: Very long chain fatty acid elongase 4

Targets:
- ELOVL4 up-regulates the quantity of 3-hydroxyoctadecanoyl-CoA (small molecule) by chemical modification. PMID 31616255
- ELOVL4 down-regulates the quantity of palmitoyl-CoA (small molecule) by chemical modification. PMID 31616255